# PANK1
Organism: Homo sapiens
Identifier: Q8TE04
Protein name: Pantothenate kinase 1

Regulation collected from pathway and interaction resources:
PPARA (Peroxisome proliferator-activated receptor alpha) induces transcription of PANK1 [ARACNe-GTEx, ExTRI, NTNU.Curated, TFactS, DoRothEA confidence A; PMID 14523052]

Intercellular roles and location: intracellular, transmembrane
NetPath pathways: Thymic stromal lymphopoietin (TSLP)